Mutational Analysis of EGFR and Related Signaling Pathway Genes in Lung Adenocarcinomas Identifies a Novel Somatic Kinase Domain Mutation in FGFR4
Mutational Analysis of EGFR and Related Signaling Pathway Genes in Lung Adenocarcinomas Identifies a Novel Somatic Kinase Domain Mutation in FGFR4 . Jenifer L. Marks, et al. PLoS One. 2007;2(5):e426. PMC1855985, F1

The schematic diagram depicts the EGFR signaling pathway. Genes listed in red were sequenced only in genomic DNAs from 217 tumors (“Group 1”). Genes listed in blue were sequenced only in WGA-treated DNA tumor samples (“Group 2”). Genes in black were sequenced in both groups. Gene nomenclature is as reported in GenBank as of December 2006. See Supplemental for clinical characteristics of all tumors sequenced.

Candidate Homo sapiens genes, from OCR of the figure and alias matching: EGFR, KRAS, MAP2K4, HRAS, ERBB3, ERBB4, FGFR2, MAPK6, MAPK7, ARAF, BRAF, MAPK11, MAPK12, MAPK13, FGFR3, FGFR4, AKT1, AKT2, MAPK3, RPS6KB1, RPS6KB2
